A lipid-related gene of Arabidopsis thaliana (LIPID MAPS Proteome Database).

GO function: diacylglycerol O-acyltransferase activity (IEA)
GO process: glycerolipid biosynthetic process (IEA)
Domains: O-acyltransferase, WSD1, C-terminal; O-acyltransferase, WSD1, N-terminal

The entry described above is AT2G38995, O-acyltransferase (WSD1-like) family protein (Arabidopsis thaliana).